mesotrione
Homo sapiens, Comparative Toxicogenomics Database, MeSH C432907

Interactions in context:
- mesotrione binds to and affects the folding of and results in increased activity of ALB protein (PMID 40759372)
- [Herbicides results in increased abundance of mesotrione] which affects the methylation of BCAS4 gene (PMID 34516295)
- [Herbicides results in increased abundance of mesotrione] which affects the methylation of EPIST gene (PMID 34516295)
- [Herbicides results in increased abundance of mesotrione] which affects the methylation of LINC01044 gene (PMID 34516295)
- [Herbicides results in increased abundance of mesotrione] which affects the methylation of LRRC4C gene (PMID 34516295)
- [Herbicides results in increased abundance of mesotrione] which affects the methylation of MS4A4A gene (PMID 34516295)
- [Herbicides results in increased abundance of mesotrione] which affects the methylation of MYO1B gene (PMID 34516295)
- [Herbicides results in increased abundance of mesotrione] which affects the methylation of NRG1-IT1 gene (PMID 34516295)
- [Herbicides results in increased abundance of mesotrione] which affects the methylation of PIK3R4 gene (PMID 34516295)
- [Herbicides results in increased abundance of mesotrione] which affects the methylation of PPP1R2 gene (PMID 34516295)
- [Herbicides results in increased abundance of mesotrione] which affects the methylation of SCHIP1 gene (PMID 34516295)
- [Herbicides results in increased abundance of mesotrione] which affects the methylation of SLC60A2 gene (PMID 34516295)
- [Herbicides results in increased abundance of mesotrione] which affects the methylation of WDR43 gene (PMID 34516295)

Effects on cell and tissue processes:
- mesotrione affects DNA methylation on cytosine within a CG sequence, in Blood Cells (PMID 34516295)
